Curated chemical-gene interactions, Comparative Toxicogenomics Database
Organism: Homo sapiens

The compound results in decreased activity of:
- ATR (PMID 21730979)

Interactions in context:
- the compound inhibits the reaction [[trovafloxacin co-treated with TNF protein] results in increased phosphorylation of ATR protein] (PMID 25748550)
- the compound inhibits the reaction [trovafloxacin results in increased phosphorylation of ATR protein] (PMID 25748550)
- [the compound results in decreased activity of ATR] which results in increased susceptibility to Cisplatin (PMID 21730979)
- [the compound results in decreased activity of ATR] which results in increased susceptibility to Hydroxyurea (PMID 21730979)
- [the compound results in decreased activity of ATR] which results in increased susceptibility to Temozolomide (PMID 21730979)
- the compound promotes the reaction [1-(3-((2-(dimethylamino)ethyl)carbamoyl)phenyl)-3-(4-(bis(2-chloroethyl)amino)phenyl)urea results in increased cleavage of CASP7 protein] (PMID 26208482)
- the compound promotes the reaction [1-(3-((2-(dimethylamino)ethyl)carbamoyl)phenyl)-3-(4-(bis(2-chloroethyl)amino)phenyl)urea results in increased cleavage of CASP8 protein] (PMID 26208482)
- the compound promotes the reaction [1-(3-((2-(dimethylamino)ethyl)carbamoyl)phenyl)-3-(4-(bis(2-chloroethyl)amino)phenyl)urea results in increased cleavage of CASP9 protein] (PMID 26208482)
- the compound inhibits the reaction [1-(3-((2-(dimethylamino)ethyl)carbamoyl)phenyl)-3-(4-(bis(2-chloroethyl)amino)phenyl)urea results in increased phosphorylation of CHEK1 protein] (PMID 26208482)
- the compound inhibits the reaction [1-(3-((2-(dimethylamino)ethyl)carbamoyl)phenyl)-3-(4-(bis(2-chloroethyl)amino)phenyl)urea results in increased phosphorylation of CHEK2 protein] (PMID 26208482)
- [the compound co-treated with 1-(3-((2-(dimethylamino)ethyl)carbamoyl)phenyl)-3-(4-(bis(2-chloroethyl)amino)phenyl)urea] results in increased cleavage of PARP1 protein (PMID 26208482)

Effects on cell and tissue processes:
- the compound promotes the reaction [1-(3-((2-(dimethylamino)ethyl)carbamoyl)phenyl)-3-(4-(bis(2-chloroethyl)amino)phenyl)urea results in decreased cell population proliferation], in MCF-7 Cells (PMID 26208482)
- the compound inhibits the reaction [[TNF protein co-treated with trovafloxacin] results in increased positive regulation of cell death], in Hep G2 Cells (PMID 25748550)

Compound: 4-cyclohexylmethoxy-5-nitrosopyrimidine-2,6-diamine (MeSH C475622)
